Kinase or kinase group: CDK group
Species: Saccharomyces cerevisiae
Database: Phospho.ELM

Substrates and sites (1):
- SWI5 (DNA-binding transcription factor SWI5): S522 IKEINTYTTNSPSKITRKLTT; S646 KKYENVVIKRSPRKRGRPRKD; S664 RKDGTSSVSSSPIKENINKDH; PMID 1652372
